phosphatidylglycerol biosynthesis I (MetaCyc pathway; reactions matched in BKMS-react)

- phosphatidylglycerophosphatase (EC 3.1.3.27) [Homo sapiens PTPMT1; Mus musculus Ptpmt1; Saccharomyces cerevisiae S288C GEP4; Escherichia coli K-12 pgpA, pgpB, pgpC; Arabidopsis thaliana PGPP1, PTPMT1, PTPMT2; Bacillus subtilis subsp. subtilis str. 168 pgpB, pgpP]: phosphatidylglycerophosphate + H2O = phosphatidylglycerol + phosphate
   note: natural substrates, generic
   ids: KEGG R02029; MetaCyc PGPPHOSPHA-RXN; BRENDA BR11741,BS446527
- CDP-diacylglycerol-glycerol-3-phosphate 1-phosphatidyltransferase (EC 2.7.8.5) [Homo sapiens PGS1; Mus musculus Pgs1; Saccharomyces cerevisiae S288C PGS1; Escherichia coli K-12 pgsA; Arabidopsis thaliana PGPS1, PGPS2; Bacillus subtilis subsp. subtilis str. 168 pgsA]; CDP-diacylglycerol-serine O-phosphatidyltransferase (EC 2.7.8.8) [Saccharomyces cerevisiae S288C CHO1; Escherichia coli K-12 pssA; Bacillus subtilis subsp. subtilis str. 168 pssA]: CDP-diacylglycerol + sn-glycerol 3-phosphate = CMP + 1-(3-sn-phosphatidyl)-sn-glycerol 3-phosphate
   note: natural substrates
   ids: KEGG R01801; MetaCyc PHOSPHAGLYPSYN-RXN; SABIO-RK 276; BRENDA BR47986,BS358731
Gene names in square brackets are Swiss-Prot proteins with that EC number.